Regulation of VWF-GPIb-IX-V interaction, ADAMTS13
KEGG network element N01831, Homo sapiens
Type: Reference

[Definition]
ADAMTS13 -| VWF -> (GP1BA+GP1BB+GP9+GP5)

[Steps]
1) ADAMTS13 inhibits VWF.
2) VWF activates (GP1BA+GP1BB+GP9+GP5).

[Genes]
- ADAMTS13; ADAM metallopeptidase with thrombospondin type 1 motif 13 (GeneID 11093)
- VWF; von Willebrand factor (GeneID 7450)
- GP1BA; glycoprotein Ib platelet subunit alpha (GeneID 2811)
- GP1BB; glycoprotein Ib platelet subunit beta (GeneID 2812)
- GP9; glycoprotein IX platelet (GeneID 2815)
- GP5; glycoprotein V platelet (GeneID 2814)

[Network maps]
- Coagulation cascade (nt06514)

[References]
- Crawley JT et al. Unraveling the scissile bond: how ADAMTS13 recognizes and cleaves von Willebrand factor. Blood 118:3212-21 (2011) doi:10.1182/blood-2011-02-306597
- Ercig B et al. Conformational plasticity of ADAMTS13 in hemostasis and autoimmunity. J Biol Chem 297:101132 (2021) doi:10.1016/j.jbc.2021.101132
- Petri A et al. Crystal structure and substrate-induced activation of ADAMTS13. Nat Commun 10:3781 (2019) doi:10.1038/s41467-019-11474-5
